Curated chemical-gene interactions, Comparative Toxicogenomics Database
Organism: Homo sapiens

The compound results in increased expression of mRNA:
- MAP2K3 (PMID 15817653)

The compound results in increased phosphorylation of protein:
- NR3C1 (PMID 15817653)

Interactions in context:
- the compound promotes the reaction [MAPK14 protein results in increased phosphorylation of NR3C1 protein] (PMID 15817653)
- the compound results in increased phosphorylation of and results in increased activity of MAPK14 protein (PMID 15817653)
- SB 203580 inhibits the reaction [the compound results in increased phosphorylation of NR3C1 protein] (PMID 15817653)

Compound: deacylcortivazol (MeSH C029415)
